Organism: Homo sapiens
EC: 3.5.3.1
Location: Cytoplasm
General function: Involved in arginase activity
Domains: Arginase (PF00491)

Reactions:
reaction R00551 (experimental data)

Associated metabolites:
Ornithine (PMID 11971019, 12135320, 12446178, 12589193, 12679340); L-Arginine; Urea (PMID 17139284, 17016423, 10592235); Manganese; Water

Pathways:
Amoebiasis (map05146); Arginine and proline metabolism (map00330); Arginine and proline metabolism (map00330); Arginine: Glycine Amidinotransferase Deficiency (AGAT Deficiency) (SMP00362); Argininemia (SMP00357); Argininosuccinic Aciduria (SMP00003); Carbamoyl Phosphate Synthetase Deficiency (SMP00002); Citrullinemia Type I (SMP00001); Creatine deficiency, guanidinoacetate methyltransferase deficiency (SMP00504); Guanidinoacetate Methyltransferase Deficiency (GAMT Deficiency) (SMP00188); Hyperornithinemia with gyrate atrophy (HOGA) (SMP00505); Hyperornithinemia-hyperammonemia-homocitrullinuria [HHH-syndrome] (SMP00506); Hyperprolinemia Type I (SMP00361); Hyperprolinemia Type II (SMP00360); L-arginine:glycine amidinotransferase deficiency (SMP00507); Ornithine Aminotransferase Deficiency (OAT Deficiency) (SMP00363); Ornithine Transcarbamylase Deficiency (OTC Deficiency) (SMP00205); Prolidase Deficiency (PD) (SMP00207); Prolinemia Type II (SMP00208); urea cycle; Urea Cycle (SMP00059)

Gene Ontology:
Biological process: arginine catabolic process; response to selenium ion; response to cadmium ion; response to zinc ion; liver development; response to drug; response to amino acid stimulus; cellular response to glucagon stimulus; cellular response to lipopolysaccharide; response to vitamin A; lung development; positive regulation of endothelial cell proliferation; response to manganese ion; response to herbicide; response to axon injury; response to amine stimulus; regulation of L-arginine import; response to methylmercury; protein homotrimerization; response to vitamin E; maternal process involved in female pregnancy; urea cycle; mammary gland involution; collagen biosynthetic process; cellular response to transforming growth factor beta stimulus; cellular response to dexamethasone stimulus; cellular response to hydrogen peroxide
Cellular component: neuronal cell body; extracellular space; cytosol; neuron projection
Function: cation binding; binding; metal ion binding; hydrolase activity, acting on carbon-nitrogen (but not peptide) bonds, in linear amidines; hydrolase activity, acting on carbon-nitrogen (but not peptide) bonds; arginase activity; ion binding; catalytic activity; hydrolase activity
Molecular function: arginase activity; manganese ion binding
Process: metabolic process; cellular metabolic process; cellular amino acid and derivative metabolic process; cellular amino acid metabolic process; glutamine family amino acid metabolic process; arginine metabolic process

References:
PMID 14574404, PMID 15489334, PMID 3540966, PMID 3174433, PMID 2241902, PMID 16141327, PMID 17562323, PMID 17469833, PMID 18802628, PMID 1463019, PMID 1598908, PMID 7649538

Protein: Arginase-1 (gene ARG1, UniProt P05089, HMDBP00298, locus 6q23); also called Liver-type arginase, Type I arginase